adenosine 5'-monophosphate (Homo sapiens): relations recorded in Recon X
These relations were computed from reaction records, so a cited paper may support only one of the underlying steps.

adenosine 5'-monophosphate is produced from (15Z)-tetracosenoate [PMID 15292367]; (7Z,10Z,13Z,16Z,19Z)-docosapentaenoic acid [PMID 15292367]; (R)-4'-phosphonatopantothenate(3-); 20-carboxyleukotriene E4 [PMID 9784915]; 3',5'-cyclic AMP(1-) [PMID 8884271, 9210593, 9419816, 10725373, 10872825, 10906126 and 13 more]; 3'-dephospho-CoA(2-) [PMID 11579996, 11946484]; 3alpha,7alpha,12alpha-trihydroxy-5beta-cholestan-26-oic acid; 3alpha,7alpha-dihydroxy-5beta-cholestan-26-oic acid [PMID 10479480]; 4-Aminobutanoate [PMID 448355, 487087]; 5'-acetylphosphoadenosine [PMID 238571, 2901103, 10843999, 14086739]; 5'-xanthylate(2-) [PMID 6260205, 6698284, 7559506, 7706277, 8089153]; 5-O-phosphonato-alpha-D-ribofuranosyl diphosphate(5-) [PMID 692402, 6778226, 14674717, 15196008]; ADP [PMID 195572, 8843353, 8955160, 9434148, 9676430, 11278936 and 1 more]; ADP alpha-D-glucoside(2-) [PMID 10567213, 10722730, 12717453]; ADP-D-ribose(2-) [PMID 10567213, 10722730, 12427752, 12717453, 12948489, 15347676]; ADP-alpha-D-mannose [PMID 10567213, 10722730, 12717453]; ATP(4-) [PMID 8955160, 9676430]; FAD [PMID 1315502]; GDP(3-) [PMID 9434148, 11485571]; L-alanine [PMID 911815, 1874447, 1998498, 2176490, 2785919, 3170595 and 23 more]; L-argininium(1+) [PMID 911815, 8602861, 8661012, 10049700, 10395894, 10574970 and 15 more]; L-asparagine [PMID 911815, 1874447, 1998498, 2176490, 2785919, 3170595 and 23 more]; L-aspartate(1-) [PMID 911815, 1874447, 1998498, 2176490, 2564390, 2785919 and 25 more]; L-citrulline; L-cysteine [PMID 911815, 1874447, 1998498, 2176490, 2785919, 3170595 and 23 more].
adenosine 5'-monophosphate is produced from L-glutamate(1-) [PMID 911815, 1874447, 1998498, 2176490, 2785919, 3170595 and 23 more]; L-glutamine [PMID 911815, 1874447, 1998498, 2176490, 2564390, 2785919 and 25 more]; L-histidine [PMID 448355, 487087, 911815, 1874447, 1998498, 2176490 and 25 more]; L-isoleucine [PMID 911815, 1874447, 1998498, 2176490, 2785919, 3170595 and 23 more]; L-leucine [PMID 911815, 1874447, 1998498, 2176490, 2785919, 3170595 and 23 more]; L-lysinium(1+) [PMID 911815, 1874447, 1998498, 2176490, 2785919, 3170595 and 23 more]; L-methionine [PMID 911815, 1874447, 1998498, 2176490, 2785919, 3170595 and 23 more]; L-phenylalanine [PMID 911815, 1874447, 1998498, 2176490, 2785919, 3170595 and 23 more]; L-proline [PMID 911815, 1874447, 1998498, 2176490, 2785919, 3170595 and 23 more]; L-serine [PMID 911815, 1874447, 1998498, 2176490, 2785919, 3170595 and 23 more]; L-threonine [PMID 911815, 1874447, 1998498, 2176490, 2785919, 3170595 and 23 more]; L-tryptophan [PMID 911815, 1874447, 1998498, 2176490, 2785919, 3170595 and 23 more]; L-tyrosine [PMID 911815, 1874447, 1998498, 2176490, 2785919, 3170595 and 23 more]; L-valine [PMID 911815, 1874447, 1998498, 2176490, 2785919, 3170595 and 23 more]; N(6)-(1,2-dicarboxylatoethyl)-AMP(4-) [PMID 1302001, 2004782]; P(1),P(4)-bis(5'-adenosyl) tetraphosphate(4-) [PMID 7767787, 9479504]; Pseudoecgonine [PMID 8572717]; Tetracosahexaenoic acid, n-3 [PMID 15292367]; acetate [PMID 4326157, 10843999, 11150295, 12623130]; acetoacetate [PMID 4073493, 12623130]; adenine [PMID 692402, 6778226, 14674717, 15196008]; adenosine [PMID 16816105]; adenosine 3',5'-bismonophosphate(4-) [PMID 10224133]; adipic acid; all-cis-docosa-7,10,13,16-tetraenoic acid [PMID 15292367].
adenosine 5'-monophosphate is produced from all-cis-icosa-8,11,14-trienoic acid [PMID 15292367]; all-cis-octadeca-6,9,12,15-tetraenoic acid [PMID 8584017, 15292367]; all-trans-retinoate [PMID 1503811]; alpha-D-ribofuranose 5-phosphate; alpha-linolenate [PMID 8584017, 9784915, 10479480, 15292367]; ammonium [PMID 6260205, 6698284, 7559506, 7706277, 8089153]; arachidonate [PMID 8584017, 15292367]; behenate [PMID 16868315, 17762044]; beta-alanine [PMID 448355, 487087]; biotinyl-5'-AMP; butyrate [PMID 3297476, 11470804]; cerotate [PMID 15292367]; chenodeoxycholate [PMID 438652, 6173037, 10749848, 10884298, 15026425]; cholate [PMID 438652, 10749848, 10884298]; coenzyme A(4-) [PMID 238571, 438652, 1503811, 1531127, 1924964, 2009071 and 32 more]; dGTP [PMID 16816105]; deamido-NAD(+) [PMID 11579996, 11946484]; deoxycholate [PMID 6639941]; docosahexaenoic acid [PMID 15292367]; dodecanedioic acid; elaidate [PMID 15292367]; gamma-linolenate [PMID 8584017, 15292367]; glycine [PMID 911815, 1874447, 1998498, 2176490, 2785919, 3170595 and 24 more]; hexadecanoic acid [PMID 1531127, 8584017]; icosanoate [PMID 15292367].
adenosine 5'-monophosphate is produced from icosatetraenoic acid [PMID 15292367]; linoleate [PMID 8584017, 9784915, 10479480, 10675551, 11707336, 15292367]; lithocholate [PMID 11980911]; margarate [PMID 15292367]; octadecanoate; octanoate; oleic acid [PMID 8584017]; palmitoleate [PMID 8584017, 9784915, 10479480]; pentadecanoate [PMID 15292367]; phenylacetate; phytanate [PMID 11591435]; pristanic acid [PMID 10198260, 11591435]; propanoyl-AMP [PMID 1924964, 2009071, 2884217, 7341659, 10843999]; propionate [PMID 10843999, 11150295, 12623130]; sebacic acid; selenide [PMID 6461656, 8811175]; suberic acid; succinate(2-); taurine [PMID 11980911]; tetracosanoate [PMID 15292367]; tetracosatetraenoic acid n-6 [PMID 15292367]; tetradecanoate; thiamine(1+); trans-4-coumarate [PMID 11583838, 12232327]; trans-vaccenate(1-) [PMID 15292367].
adenosine 5'-monophosphate is produced from volemitol [PMID 15060085]; water [PMID 8955160, 9676430].
adenosine 5'-monophosphate is used to produce (15Z)-tetracosenoate [PMID 15292367]; (7Z,10Z,13Z,16Z,19Z)-docosapentaenoic acid [PMID 15292367]; 20-carboxyleukotriene E4 [PMID 9784915]; 3'-dephospho-CoA(2-) [PMID 11579996, 11946484]; 5-O-phosphonato-alpha-D-ribofuranosyl diphosphate(5-) [PMID 692402, 6778226]; ADP [PMID 195572, 8843353, 9434148, 11485571]; ATP(4-) [PMID 438652, 6173037, 6639941, 8584017, 9784915, 10479480 and 10 more]; GDP(3-) [PMID 9434148, 11485571]; IMP(2-) [PMID 1400401, 2345176]; Tetracosahexaenoic acid, n-3 [PMID 15292367]; acetoacetate [PMID 12623130]; adenine [PMID 692402, 6778226]; adenosine [PMID 1550832, 11133996, 14578500]; all-cis-docosa-7,10,13,16-tetraenoic acid [PMID 15292367]; all-cis-icosa-8,11,14-trienoic acid [PMID 15292367]; all-cis-octadeca-6,9,12,15-tetraenoic acid [PMID 15292367]; alpha-D-ribofuranose 5-phosphate; alpha-linolenate [PMID 9784915, 10479480, 15292367]; ammonium [PMID 1400401, 2345176]; arachidonate [PMID 15292367]; cerotate [PMID 15292367]; chenodeoxycholate [PMID 438652, 6173037, 10749848, 10884298, 15026425]; cholate [PMID 438652, 10749848, 10884298]; coenzyme A(4-) [PMID 438652, 1924964, 2009071, 2884217, 6173037, 6639941 and 14 more]; deamido-NAD(+) [PMID 11579996, 11946484].
adenosine 5'-monophosphate is used to produce deoxycholate [PMID 6639941]; docosahexaenoic acid [PMID 15292367]; elaidate [PMID 15292367]; gamma-linolenate [PMID 15292367]; glycine [PMID 11980911]; icosanoate [PMID 15292367]; icosatetraenoic acid [PMID 15292367]; linoleate [PMID 9784915, 10479480, 10675551, 11707336, 15292367]; lithocholate [PMID 11980911]; margarate [PMID 15292367]; palmitoleate [PMID 8584017, 9784915, 10479480]; pentadecanoate [PMID 15292367]; phytanate; propanoyl-AMP [PMID 1924964, 2009071, 2884217, 7341659, 10843999]; taurine [PMID 11980911]; tetracosanoate [PMID 15292367]; tetracosatetraenoic acid n-6 [PMID 15292367]; trans-vaccenate(1-) [PMID 15292367].
adenosine 5'-monophosphate reacts with (15Z)-tetracosenoyl-CoA [PMID 15292367]; (4Z,7Z,10Z,13Z,16Z)-docosapentaenoyl-CoA [PMID 15292367]; (4Z,7Z,10Z,13Z,16Z,19Z)-docosahexaenoyl-CoA [PMID 15292367]; (5Z,8Z,11Z,14Z,17Z)-icosapentaenoyl-CoA [PMID 15292367]; (6Z,9Z,12Z,15Z)-octadecatetraenoyl-CoA [PMID 15292367]; (6Z,9Z,12Z,15Z,18Z)-tetracosapentaenoyl-CoA [PMID 15292367]; (6Z,9Z,12Z,15Z,18Z,21Z)-tetracosahexaenoyl-CoA [PMID 15292367]; (7Z,10Z,13Z,16Z,19Z)-docosapentaenoyl-CoA [PMID 15292367]; (9Z,12Z,15Z,18Z)-tetracosatetraenoyl-CoA [PMID 15292367]; (9Z,12Z,15Z,18Z,21Z)-Tetracosaheptaenoyl-CoA [PMID 15292367]; 5-O-phosphonato-alpha-D-ribofuranosyl diphosphate(5-); Diphosphate [PMID 438652, 692402, 6173037, 6639941, 6778226, 8584017 and 12 more]; acetoacetyl-CoA(4-) [PMID 12623130]; all-cis-icosa-8,11,14-trienoyl-CoA [PMID 15292367]; alpha-linolenoyl-CoA [PMID 9784915, 10479480, 15292367]; arachidonoyl-CoA(4-) [PMID 15292367]; chenodeoxycholoyl-CoA [PMID 438652, 6173037, 10749848, 10884298, 15026425]; choloyl-CoA(4-) [PMID 438652, 10749848, 10884298]; coenzyme A(4-) [PMID 11980911]; deoxycholoyl-CoA(4-) [PMID 6639941]; gamma-linolenoyl-CoA(4-) [PMID 15292367]; glycolithocholate [PMID 11980911]; hexacosanoyl-CoA [PMID 15292367]; icosanoyl-CoA [PMID 15292367]; nicotinate D-ribonucleotide(2-) [PMID 11579996, 11946484].
adenosine 5'-monophosphate reacts with palmitoleoyl-CoA(4-) [PMID 8584017, 9784915, 10479480]; pantetheine 4'-phosphate(2-) [PMID 11579996, 11946484]; phytanoyl-CoA(4-); propionyl-CoA(4-) [PMID 1924964, 2009071, 2884217, 7341659, 10843999]; taurolithocholate [PMID 11980911]; tetracosanoyl-CoA [PMID 15292367]; trans-2-octadecenoyl-CoA [PMID 15292367].